Novel Directions for Diabetes Mellitus Drug Discovery
Novel Directions for Diabetes Mellitus Drug Discovery. Kenneth Maiese, et al. Expert Opin Drug Discov. ;8(1):35-48. PMC3529804, F3

Nicotinamide (NIC) can maintain poly (ADP-ribose) polymerase-1 (PARP-1) homeostasis, restore NAD+ and ATP levels, enhance T-cell immune function, and lead to the prevention of diabetic neuropathy. NIC can limit reactive oxygen species (ROS) generation and oxidative stress during diabetes mellitus (DM) to assist with β-cell protection and also reduce HbA1C levels. NIC can function as a feedback mechanism to inhibit SIRT1 and activate the mammalian target of rapamycin (mTOR) to promote insulin sensitivity and maintain β-cell function. However, high concentrations of NIC may be detrimental to cell survival by limiting the activity of SIRT1 that is necessary for food intake regulation and cellular metabolism. Erythropoietin (EPO) can limit cognitive decline, promote neurite outgrowth, and increase cardiac function during DM that may function through the ability of EPO to modulate SIRT1 activity and foster cellular protection. EPO also directly or through Wnt1 increases mTOR activity to maintain β-cell survival and insulin sensitivity. Following Wnt1 activation, Wnt1 can promote vascular protection and reduce complications of DM, such as cardiac and brain ischemic injury. Wnt1 also governs Wnt1 inducible signaling pathway protein 1 (WISP1) that may assist with β-cell regeneration and proliferation.

Possible Homo sapiens genes, matched automatically to the figure's text: EPO, SIRT1, MTOR
